Mechanism of LPS-induced pneumonitis
New Exploration of Therapeutic Targets for Radiation Pneumonitis: Comparative Analysis of Molecular Pathways in Radiation-Induced and LPS-Induced Pneumonitis. Siyi Niu, et al. Int J Med Sci. 2025;22(16). PMC12595337, F2

The mechanism of LPS-induced pneumonitis. In myeloid cells, membrane-bound CD14 (mCD14) is expressed, whereas in non-myeloid cells, CD14 exists as the soluble plasma form (sCD14). LPS forms a complex with lipopolysaccharide-binding protein (LBP) and interacts with CD14, which facilitates the delivery of LPS to TLR4. The LPS-TLR4-MD2 complex activates MyD88-dependent signaling, driving the production of pro-inflammatory cytokines via the NF-κB pathway. Simultaneously, it engages the TRIF-dependent pathway to internalize the complex, thereby inducing IFN-β generation. During LPS-induced lung injury, TLR5 may also participate. TLR5 is expressed in certain non-myeloid cells (e.g., epithelial and endothelial cells) and myeloid cells (e.g., alveolar macrophages and neutrophils). The presence of TLR5 promotes a bias toward the MyD88-dependent pathway in TLR4 signaling

Candidate Homo sapiens genes, from OCR of the figure and alias matching: LBP, TLR4, MYD88, TLR5, IRAK4, IRAK2, IRAK1, TRAF6, TBK1
